Reaction: L-dehydroascorbic acid (MNXM1108062) [side 1] + 2 H2O (WATER) [side 2] = H(+) (MNXM1) [side 2] + L-ascorbate (MNXM727871) [side 1] + H2O2 (MNXM732620) [side 2]
Mass and charge balanced. Transport between compartments.
Compounds:
- L-dehydroascorbic acid (MNXM1108062; chebi:27956), C6H6O6, charge 0, SMILES O=C1O[C@H]([C@@H](O)CO)C(=O)C1=O
- H2O (WATER; mnx:WATER), H2O, charge 0, SMILES [H]O[H]
- H(+) (MNXM1; mnx:PROTON), H, charge 1, SMILES [H+]
- L-ascorbate (MNXM727871; chebi:38290), C6H7O6, charge -1, SMILES O=C1O[C@H]([C@@H](O)CO)C([O-])=C1O
- H2O2 (MNXM732620; chebi:16240), H2O2, charge 0, SMILES [H]OO[H]

The same reaction in each source database:
- ModelSEED: H2O2 [inside] + L-Ascorbate [outside] + H+ [inside] = 2 H2O [inside] + Dehydroascorbate [outside]

Names: L-ascorbate peroxidase 1, cytosolic (APX1); L-ascorbate peroxidase 1 (APX1); R_R00644_tmx; L-ascorbate peroxidase
EC numbers: 1.11.1.11 (L-ascorbate peroxidase)
Source identifiers: ModelSEED rxn31205
MetaNetX MNXR179698
